Predicted human protein complexes, hu.MAP 2.0, confidence level 2 of 5 (1 is the highest)

Complex 01650: NUDT12, LZTR1
Complex 01651: PDXK, RPE
Complex 01653: NSMCE2, SMC6, RCC2, SMC5
Complex 01659: FKBP1A, PDLIM5, TAGLN2, TAGLN3, SUMO3
Complex 01660: TJP2, TJP1
Complex 01669: GRAMD1B, GRAMD1C, GRAMD2B, EFCAB14
Complex 01672: ALDH1B1, OAT, GAA
Complex 01674: ASPSCR1, VCPKMT, VCP
Complex 01680: SYMPK, CHD3
Complex 01692: UBA5, UFM1
Complex 01694: DSCC1, CHTF8
Complex 01695: NOP10, DKC1, SHQ1, YBX1, GAR1, YBX3, NAF1
Complex 01697: BCL2L1, BCL2, BAX, BAD
Complex 01720: PDCD10, STK25, STK26
Complex 01721: CASP2, BBOX1
Complex 01728: SKIC8, CDC73, PAF1, CTR9, LEO1
Complex 01729: GPSM1, UGP2
Complex 01731: SYCE3, CENPE
Complex 01732: CCDC86, NSA2, GNL2
Complex 01733: PPP2R3C, CEP350, CEP43, CEP19
Complex 01737: SETMAR, YJU2
Complex 01743: TRARG1, SGPL1
Complex 01745: VPS37A, VPS28, UBAP1
Complex 01749: ARRB2, ARR3
Complex 01762: ZSCAN18, ZSCAN1
Complex 01765: TBC1D23, SLAMF7
Complex 01772: USP46, DMWD
Complex 01774: NFYB, NFYC
Complex 01777: GLOD4, SOD1
Complex 01778: TRAPPC12, TRAPPC4, TRAPPC1
Complex 01779: RAB5A, RAB5C
Complex 01783: TRPC4AP, CRBN
Complex 01792: ALDH4A1, MSRA, DBI
Complex 01797: ERGIC2, ERGIC3
Complex 01800: ACOT2, ACOT1
Complex 01802: MACROD1, HBE1
Complex 01810: POLG2, POLG
Complex 01811: AKR1C3, AKR1C4
Complex 01813: PILRA, PILRB
Complex 01815: EEF1A1, EEF1B2, VARS1, EEF1D, CARS1